Pathway: molybdopterin biosynthesis
Organism: Shewanella oneidensis (strain ATCC 700550 / JCM 31522 / CIP 106686 / LMG 19005 / NCIMB 14063 / MR-1)

Class: Cofactor biosynthesis

Member: Cyclic pyranopterin monophosphate synthase, gene moaC (SO_4451), UniProt Q8E942, EC 4.6.1.17
  (8S)-3',8-cyclo-7,8-dihydroguanosine 5'-triphosphate = cyclic pyranopterin phosphate + diphosphate [RHEA:49580]
  Evidence for the pathway: by sequence model
